Candidate Homo sapiens genes, from OCR of the figure and alias matching: SRCIN1, PTPN1, PTPN11, PTPN12, MT-ND4, MT-ND1, DAB1, CSK, NTRK3, PTPN13, NEUROD1, ZYX

Caption: Schematic representation of the principal results of this study (created with BioRender). A Gonadotrope cells (in red) differentiate in the ventral part of the pituitary and then disseminate in the gland. Our work shows that gonadotrope cell motility during pituitary organogenesis is dependent on NTRK3 receptor whose expression is controlled by ND1 and ND4 transcription factors. NTRK3 interacts with c-Src kinase and promotes its activation, a prerequisite for maturation of FAs and cell migration. B NEUROD1/4 insufficiency leads to a defect in NTRK3 expression, leading to a c-Src hypo-activation, which, in turn, disturbs FAK phosphorylation pattern. These signaling disruptions induce an accumulation of immature focal adhesions, preventing cell migration.
Paper: The Neurod1/4-Ntrk3-Src pathway regulates gonadotrope cell adhesion and motility. Charles Le Ciclé, et al. Cell Death Discov. 2023;9:327. PMC10474047, F8
Pathway figure: Neurod1/4-Ntrk3-Src pathway regulates gonadotrope cell motility during gonadotrope differentiation
